N-(1-(3-morpholin-4-ylphenyl)ethyl)-3-phenylacrylamide
Homo sapiens, Comparative Toxicogenomics Database, MeSH C476437

N-(1-(3-morpholin-4-ylphenyl)ethyl)-3-phenylacrylamide results in increased activity of protein:
- KCNQ4, KCNQ5 (PMID 16904708)

N-(1-(3-morpholin-4-ylphenyl)ethyl)-3-phenylacrylamide results in decreased activity of protein:
- KCNQ1 (PMID 16904708)

N-(1-(3-morpholin-4-ylphenyl)ethyl)-3-phenylacrylamide affects the activity of protein:
- KCNQ2 (PMID 16904708)

Interactions in context:
- KCNE1 protein promotes the reaction [N-(1-(3-morpholin-4-ylphenyl)ethyl)-3-phenylacrylamide results in decreased activity of KCNQ1 protein] (PMID 16904708)
- N-(1-(3-morpholin-4-ylphenyl)ethyl)-3-phenylacrylamide affects the activity of [KCNQ2 protein binds to KCNQ3 protein] (PMID 16904708)
